Reaction catalysed:
- L-quinate + (E)-feruloyl-CoA = 4-O-feruloyl-D-quinate + CoA
Rhea reactions: L-quinate + (E)-feruloyl-CoA = 4-O-feruloyl-D-quinate + CoA (RHEA:15021)

This is EC 2.3.1.99, quinate O-hydroxycinnamoyltransferase.
Other names: hydroxycinnamoyl coenzyme A-quinate transferase
Class: Transferases (EC 2.-.-.-) > Acyltransferases (EC 2.3.-.-) > Transferring groups other than amino-acyl groups (EC 2.3.1.-)
Comments:
- Caffeoyl-CoA and 4-coumaroyl-CoA can also act as donors, but more slowly.
- Involved in the biosynthesis of chlorogenic acid in sweet potato and, with EC 2.3.1.98 in the formation of caffeoyl-CoA in tomato.
